Caption: Glutathione redox cycle. Glutathione (GSH) is synthesized from the amino acids glutamate (Glu), cysteine (Cys), and glycine (Gly) in a two-step pathway requiring energy from ATP. Glu and Cys are combined via the action of glutamate cysteine ligase (GCL). This dipeptide then combines with Gly via a reaction from glutathione synthetase (GS). GSH undergoes a redox reaction using glutathione peroxidase GPx to detoxify reactive oxygen species (ROS) like hydrogen peroxide (H2O2). The main source of H2O2 is from the conversion of superoxide anion (O2−∙) by the enzymatic action of superoxide dismutase (SOD). GSH is converted to an oxidized form (GSSG) and is recycled back to GSH by the enzymatic reaction of glutathione reductase (GR) which requires the cofactor nicotinamide adenine dinucleotide phosphate (NADPH) to form a redox cycle. NB: bold and underlined text represents enzymes.
Paper: Bacopa monnieri as an Antioxidant Therapy to Reduce Oxidative Stress in the Aging Brain. Tamara Simpson, et al. Evid Based Complement Alternat Med. 2015;2015:615384. PMC4564646, F2
Pathway figure: Glutathione redox cycle
